Hnrnpu: innate immunity interactions
Curated in InnateDB. Organism: Mus musculus.

BTRC interacts with Hnrnpu (physical association). anti tag coimmunoprecipitation, kidney cell line, PMID 11850407
Eed interacts with Hnrnpu (physical association). coimmunoprecipitation, stem cell, embryo, PMID 24457600; affinity chromatography technology, PMID 24457600